SBML model, repository sybila/biodivine-boolean-models: EGFR & ErbB Signaling (part 2 of 4)

Publication: PMID 19662154

The epidermal growth factor receptor (EGFR) signaling pathway is probably the best-studied receptor system in mammalian cells, and it also has become a popular example for employing mathematical modeling to cellular signaling networks. Dynamic models have the highest explanatory and predictive potential; however, the lack of kinetic information restricts current models of EGFR signaling to smaller sub-networks. This work aims to provide a large-scale qualitative model that comprises the main and also the side routes of EGFR/ErbB signaling and that still enables one to derive important functional properties and predictions. Using a recently introduced logical modeling framework, we first examined general topological properties and the qualitative stimulus-response behavior of the network. With species equivalence classes, we introduce a new technique for logical networks that reveals sets of nodes strongly coupled in their behavior. We also analyzed a model variant which explicitly accounts for uncertainties regarding the logical combination of signals in the model. The predictive power of this model is still high, indicating highly redundant sub-structures in the network. Finally, one key advance of this work is the introduction of new techniques for assessing high-throughput data with logical models (and their underlying interaction graph). By employing these techniques for phospho-proteomic data from primary hepatocytes and the HepG2 cell line, we demonstrate that our approach enables one to uncover inconsistencies between experimental results and our current qualitative knowledge and to generate new hypotheses and conclusions. Our results strongly suggest that the Rac/Cdc42 induced p38 and JNK cascades are independent of PI3K in both primary hepatocytes and HepG2. Furthermore, we detected that the activation of JNK in response to neuregulin follows a PI3K-dependent signaling pathway.

- p90rskerk12d [cytosol]: symbol S_18; initial 0; levels 0-1. Combined dummy species for p90Rsk and Erk1/2 [1]. Ribosomal protein S6 kinase, 90kDa polypeptide 1 Uniprot ID: Q9UK32 Gene
- p90rsk [cytosol]: symbol S_19; initial 0; levels 0-1. Ribosomal protein S6 kinase, 90kDa polypeptide 1 Uniprot ID: Q9UK32
- bad [cytosol]: symbol S_20; initial 0; levels 0-1. BCL2-associated agonist of cell death [Homo sapiens (human)]
- mtor_ric [cytosol]: symbol S_21; initial 0; levels 0-1. Complex of mTOR and RICTOR [1]. Mechanistic target of rapamycin (serine/threonine kinase) UniProt ID: P42345
- nucerk12 [cytosol]: symbol S_22; initial 0; levels 0-1. A phosphorylated dimer of ERK1/2, located in the nucleus [1]. Mitogen-activated protein kinase 3 (Erk1) UniProt ID: P27361
- shp1d [cytosol]: symbol S_27; initial 0; levels 0-1. Dummy species of shp1 [1].
- cjun [cytosol]: symbol S_28; initial 0; levels 0-1. Sub unit of homo- or heterodimer protein: Ap1 UniProt ID: P05412 Recommended name: Transcription factor AP-1
- p70s6_1 [cytosol]: symbol S_30; initial 0; levels 0-1. Phosphorylation of several S/T residues (S404, S411, S418, S424, T421) in the C-terminal autoinhibitory domain of p70s6 leads to a conformational change that enables the phosphorylation of the catalytic sites T389 and S229 [3]. Both JNK and ERK1/2 are able to phosphorylate the autoinhibitor
- mek12 [cytosol]: symbol S_31; initial 0; levels 0-1. Both MEK1 and MEK2 catalyze the same reactions; this node represents both [1]. mitogen-activated protein kinase kinase 1 UniProt ID: Q02750
- raccdc42 [cytosol]: symbol S_32; initial 0; levels 0-1. Cell division control protein 42 homolog Also known as: G25K GTP-binding protein UniProt ID: P60953
- shc [cytosol]: symbol S_34; initial 0; levels 0-1. Src homology 2 domain containing transforming protein 1 UniProt ID:P29353 Gene Name: SHC1 Gene ID: 6464
- p70s6_2 [cytosol]: symbol S_35; initial 0; levels 0-1. Phosphorylated at the catalytic T389 and S229 [1]. Ribosomal protein S6 kinase, 70kDa polypeptide 1
- ca [cytosol]: symbol S_36; initial 0; levels 0-1. Calcium Ion PubChem ID:
- erbb44 [cytosol]: symbol S_37; initial 0; levels 0-1. Homodimer composed of two ErbB4-receptors [1]: Receptor tyrosine-protein kinase erbB-4
- shp2 [cytosol]: symbol S_38; initial 0; levels 0-1. Protein tyrosine phosphatase, non-receptor type 11 UniProt ID: Q06124
- jnk [cytosol]: symbol S_39; initial 0; levels 0-1. Mitogen-activated protein kinase 8 [Homo sapiens (human)]
- raf1 [cytosol]: symbol S_42; initial 0; levels 0-1. v-Raf-1 murine leukemia viral oncogene homolog 1 UniProt ID: P04049 Gene Name: RAF1 Gene ID: 5894
- vav2 [cytosol]: symbol S_43; initial 0; levels 0-1. Guanine nucleotide exchange factor VAV2 Uniprot ID: P52735 Gene Name: VAV2 Gene ID: 7410
- dag [cytosol]: symbol S_44; initial 0; levels 0-1. Diacylglycerol PubChem ID: 6026790
- mkk7 [cytosol]: symbol S_45; initial 0; levels 0-1. Mitogen-activated protein kinase kinase 7 UniProt ID: O14733
- erbb12 [cytosol]: symbol S_46; initial 0; levels 0-1. Heterodimer composed of ErbB1-and ErbB2-receptor [1]: Epidermal growth factor receptor
- erbb14 [cytosol]: symbol S_47; initial 0; levels 0-1. Heterodimer composed of ErbB1-and ErbB4-receptor [1]: Epidermal growth factor receptor
- erbb11 [cytosol]: symbol S_48; initial 0; levels 0-1. Homodimer composed of two ErbB1- receptors [1]: EGFR epidermal growth factor receptor
- pi34p2 [cytosol]: symbol S_49; initial 0; levels 0-1. Phosphoinositide-3,4-bisphosphate PubChem ID:
- hsp27 [cytosol]: symbol S_50; initial 0; levels 0-1. Heat Shock Protein 27 Uniprot ID: P04792
- rasgap [cytosol]: symbol S_51; initial 0; levels 0-1. RAS p21 protein activator also known as: Ras GTPase-activating protein 1 UniProt ID: P20936 Gene Name: RASA1 Gene ID: 5921
- mk2 [cytosol]: symbol S_52; initial 0; levels 0-1. Mitogen-activated protein kinase-activated protein kinase 2 [Homo sapiens (human)]
- stat1 [cytosol]: symbol S_53; initial 0; levels 0-1. Signal transducer and activator of transcription 1 Uniport ID: P42224 Gene Name: STAT1
- rheb [cytosol]: symbol S_54; initial 0; levels 0-1. Ras homolog enriched in brain UniProt ID: Q15382 Gene Name: RHEB Gene ID: 6009
- mekk1 [cytosol]: symbol S_55; initial 0; levels 0-1. Mitogen-activated protein kinase kinase kinase 1, E3 ubiquitin protein ligase UniProt ID: Q13233
- erbb24 [cytosol]: symbol S_56; initial 0; levels 0-1. Heterodimer composed of ErbB2-and ErbB4-receptor [1]: Receptor tyrosine-protein kinase erbB-2
- p38 [cytosol]: symbol S_58; initial 0; levels 0-1. Mitogen-activated protein kinase 14 UniProt ID: Q16539
- creb [cytosol]: symbol S_59; initial 0; levels 0-1. cAMP responsive element binding protein 1 Cyclic AMP-responsive element-binding protein 1 UniProt ID: P16220 Gene Name: CREB1
- limk1 [cytosol]: symbol S_60; initial 0; levels 0-1. LIM Domain Kinase 1 Uniprot ID: P53667
- mkk6 [cytosol]: symbol S_62; initial 0; levels 0-1. Mitogen-activated protein kinase kinase 6 UniProt ID: P52564
- shp1 [cytosol]: symbol S_63; initial 0; levels 0-1. Recommended name: Tyrosine-protein phosphatase non-receptor type 6
- ccbl [cytosol]: symbol S_64; initial 0; levels 0-1. Cas-Br-M (murine) ecotropic retroviral transforming sequence Protein Product Name: Kynurenine--oxoglutarate transaminase 1 UniProt ID: Q16773 Gene Name: CBL